EC 1.13.11.20: cysteine dioxygenase (BRENDA) (part 5 of 5)
Reaction: L-cysteine + O2 = 3-sulfinoalanine

pH optimum:
- pH-dependence of wild-type and mutant enzyme kinetics, detailed overview; Rattus norvegicus [Davies 2014]
- the monoprotonated ES complexes with 3-mercaptopropionic acid and cysteine have different pKs. At higher pH, kcat decreases sigmoidally with a similar pK regardless of substrate. Loss of reactivity at high pH is attributed to deprotonation of tyrosine 159 and its influence on dioxygen binding; Pseudomonas aeruginosa [Fellner 2016]
- 5.8-6.2 (highest activity); Rattus norvegicus [Simmons 2006b]
- 6 (SCO3035, pH optimum is determined by using 2-morpholinoethanesulfonic acid or Tris buffers at a final concentration of 62.5 mM); Streptomyces coelicolor [Dominy 2006]
- 6.1; Rattus norvegicus [Bagley 1995b]
- 6.1 (SCO5772, pH optimum is determined by using 2-morpholinoethanesulfonic acid or Tris buffers at a final concentration of 62.5 mM); Streptomyces coelicolor [Dominy 2006]
- 6.1 (assay at); Homo sapiens [Arjune 2015]
- 6.1 (pH optimum is determined by using 2-morpholinoethanesulfonic acid or Tris buffers at a final concentration of 62.5 mM); Bacillus cereus, Rattus norvegicus [Dominy 2006]
- 6.2 (YubC, pH optimum is determined by using 2-morpholinoethanesulfonic acid or Tris buffers at a final concentration of 62.5 mM); Bacillus subtilis [Dominy 2006]
- 6.5; Cupriavidus necator [Wenning 2015]
- 6.8; Cupriavidus necator [Wenning 2015]
- 6.8 (assay at); Rattus norvegicus [Sakakibara 1973]
- 6.8-9.5 (for the anaerobic activation of the purified enzyme by L-cysteine); Rattus norvegicus [Sakakibara 1976]
- 7; Variovorax paradoxus [Bruland 2009]
- 7.5; Rattus norvegicus [Chai 2005]
- 7.5 (assay at); Mus musculus, Rattus norvegicus [Crawford 2011, Blaesi 2013, Siakkou 2011]
- 7.7 (60% cross-linked wild-type enzyme); Rattus norvegicus [Davies 2014]
- 8; Histoplasma capsulatum [Kumar 1983]
- 8 (assay at); Rattus norvegicus [Tchesnokov 2016]
- 8.5-9 (purified enzyme, of enzyme reaction); Rattus norvegicus [Sakakibara 1976]
- 9 (assay at); Rattus norvegicus [Yamaguchi 1978]

pH range:
- 6.5-9.5; Rattus norvegicus [Chai 2005]

Temperature optimum:
- 20 °C (assay at); Rattus norvegicus [Tchesnokov 2016]
- 22 °C (assay at room temperature); Mus musculus [Blaesi 2013]
- 30 °C (assay at); Cupriavidus necator [Wenning 2015]
- 37 °C (activity at 37°C 2-fold higher than at 25°C); Histoplasma capsulatum [Kumar 1983]
- 37 °C (assay at); Rattus norvegicus, Mus musculus, Homo sapiens [Yamaguchi 1987, Crawford 2011, Siakkou 2011, Arjune 2015]
- 37 °C (for the anaerobic activation of purified enzyme by L-cysteine); Rattus norvegicus [Yamaguchi 1978]
- 38-40 °C (for the anaerobic activation of the purified enzyme by L-cysteine); Rattus norvegicus [Sakakibara 1976]

Temperature range:
- 25-37 °C (activity at 37°C 2-fold higher than at 25°C); Histoplasma capsulatum [Kumar 1983]

pI:
- 5.8 (calculated from sequence); Cupriavidus necator [Wenning 2015]
- 5.8 (isoelectric focusing); Rattus norvegicus [Stipanuk 2009]
- 5.8 (sequence calculation); Cupriavidus necator [Wenning 2015]
- 7 (sequence calculation); Cupriavidus necator [Wenning 2015]

Stability:
- pronase destroys activity; Histoplasma capsulatum [Kumar 1983]

Storage:
- -20°C, 3 months; Rattus norvegicus [Sakakibara 1976]
- -70°C, crude enzyme, stable for up to 4 weeks; Histoplasma capsulatum [Kumar 1983]
- 0°C, no significant loss of activity after 1 month; Rattus norvegicus [Yamaguchi 1987, Yamaguchi 1978]

Oxidation stability:
- rapid and irreversible inactivation under aerobic conditions, inactivation can be prevented by a distinct cytoplasmic protein, i.e. protein A; Rattus norvegicus [Yamaguchi 1987, Sakakibara 1976, Yamaguchi 1978]

Crystal structure:
- co-crystallization of L-cysteine and purified wild-type cysteine dioxygenase by the hanging drop, vapor-diffusion method at 16°C, the crystals grow as rods up to 0.2 x 0.2 x 0.8 mm in 1 week. Refinement of the crystal stucture leads to a final model with a crystallographic R-factor of 18.1% and a free R-factor of 21.5% at 2.7 A resolution.; Homo sapiens [Ye 2007]
- comparison with mammalian cysteine dioxygenase. The overall active site geometry is conserved but the different substrate specificity may be related to replacement of an arginine by a glutamine in the active site; Pseudomonas aeruginosa [Tchesnokov 2015]
- crystallization in sitting drops at 25°C using a reservoir of 0.1-0.25 M ammonium acetate, 0.1 M tri-sodium citrate, pH 5.6, with 22-26% (w/v) polyethylene glycol 4000. The co-crystals with 5 mM are grown using a reservoir of 0.15 M ammonium sulfate, 0.2 M sodium cacodylate, pH 6.5, with 26% (w/v) polyethylene glycol 8000. The crystal sturcture, solved by SAD phasing using selenomethionine-substituted protein, yields a final refined model with r = 18.0 and Rfree = 20.8 at 1.5-A resolution. Data from a co-crystallization experiment with 5 mM cysteine shows structural changes in the binding pocket, they are determined to 1.5 A resolution (final r = 19.8 and Rfree = 22.4).; Rattus norvegicus [Simmons 2006a]
- crystals are grown at 25°C by hanging-drop vapor-diffusion. The reservoir contains 20% methosylpolyethylene glycol 5000, 160 mM CaCl2, and 100 mM 2-morpholinjoethane-sulfonic acid (pH 6.5). Hanging drops consist of 2 microl of protein solution mixed with 2 microl of reservoir solution. Structure is solved to a nominal 1.75 A resolution.; Mus musculus [McCoy 2006]
- electron paramagnetic study of substrate-O2 binding. Ordered binding of L-cysteine prior to NO and presumably O2. Upon addition of NO to cysteine dioxygenase in the presence of substrate L-cysteine, a low-spin(FeNO)7 signal with spin S of 1/2that accounts for 85% of the iron within the enzyme develops. Substitution of L-cysteine with isosteric substrate analogues cysteamine, 3-mercaptopropionic acid, and propane thiol does not produce any analogous signals.The unusual (FeNO)7, spin 1/2 electronic configuration adopted by the substrate-bound iron-nitrosyl cysteine dioxygenase is a result of the bidentate thiol/amine coordination of L-cysteine in the NO-bound active site; Mus musculus [Pierce 2007]
- enzyme with or without bound cysteine and formation of persulfenate, usage of crushed CDO crystals at 8 mg/mL in 10 mM Tris, pH 7.4, recrystallized by hanging drop vapour diffusion method, mixing of 0.0005 ml of crystal seed stock solution with 0.001 ml protein solution and 0.001 ml of reservoir solution containing 0.1 M trisodium citrate, pH 5.6, 24% PEG 4000, and 0.15 M ammonium acetate, final pH of 6.2, at room temperature, X-ray diffraction structure determination and analysis at pH 4.0-9.0 and 1.25-1.60 A resolution, overview; Homo sapiens [Driggers 2013]
- generation of 21 CDO crystal structures at resolutions between 1.25 and 1.65 A. Of these, 16 are of C93A or Y157F CDO mutants either alone or bound to L-Cys, D-Cys, or the inhibitor homocysteine, the other five are of wild-type CDO bound to homocysteine, azide, or thiosulfate. Cys-soaked wild-type CDO crystals are analysed at pH 6.2 and pH 8.0, detailed overview; Rattus norvegicus [Driggers 2016]
- purified enzyme, hanging drop vapour diffusion method, mixing of 0.0015 ml of 7 mg/mL CDO mutant C93G in 10 mM sodium phosphate and 20 mM NaCl, pH 7.5, and 0.0006 ml of crushed wild-type CDO crystal seeds in their own growth solution consisting of 25% w/v PEG 1500, 13 mM succinate, 44 mM sodium phosphate, and 44 mM glycine, pH 5.2, with 0.0015 ml of reservoir buffer containing 26% w/v PEG 4000, 200 mM ammonium acetate, and 100 mM sodium citrate, pH 6.3, equilibration against reservoir solution, X-ray diffraction structure determination and analysis at 1.82 A resolution; Rattus norvegicus [Davies 2014]
- purified recombinant enzyme complexed with cysteine persulfide or 3-mercaptopropionic acid persulfide, hanging drop vapor diffusion method, mixing of 0.0015 ml of 8 mg/ml protein with 0.0015 ml of reservoir solution containing 24-34% w/v PEG 4000, 100-250 mM ammonium acetate, 100 mM sodium citrate, pH 5.6, 0-4 mM dithionite, and 40 mM ligand, final pH is 6.1-6.2, 24°C, one week, X-ray diffraction structure determination and analysis at 1.63-2.05 A resolution; Rattus norvegicus [Souness 2013]
- purified recombinant enzyme free or with bound substrate L-Cys, hanging drop vapour diffusion method, mixing of 0.004 ml of 10 mg/ml protein solution with 0.004 ml of reservoir solution containing 18% w/v PEG 4000, 0.1 M potassium acetate, 0.05 M 2-(N-morpholino)ethanesulfonic acid, pH 6.0, 25°C, 2-7 days, X-ray diffraction structure determination and analysis at 2.38-2.82 A resolution; Bacillus subtilis [Driggers 2015]
- structure of variant G95C; Pseudomonas aeruginosa [Fellner 2016]
- structures of both wild-type and engineered CDO variants containing unnatural tyrosines; Homo sapiens [Li 2018]
- structures of C93E and cross-linked and non-cross-linked wild-type CDO, to 1.91, 2.49, and 2.30 A, respectively. Mutant C93E has similar overall structural properties compared to cross-linked CDO, but the iron is coordinated by a 3-His/1-Glu geometry. The hydroxyl group of Tyr157 shifts in both non-cross-linked and C93E CDO, and this displacement prevents the residue from participating in substrate stabilization; Rattus norvegicus [Forbes 2020]
- structures of uncross-linked F2-Tyr157 CDO and mature wild-type CDO in complex with both L-cysteine and nitric oxide. The active site Cys93, rather than the Tyr157, is well-aligned to be oxidized should the normal oxidation reaction uncouple; Homo sapiens [Li 2019]
- X-ray crystal structure; Rattus norvegicus [Stipanuk 2009]

Cloning:
- amplification by PCR and cloning into TA cloning vector, sequencing; Homo sapiens [McCann 1994]
- cloned in plasmid pVP16 to produce the enzyme in Escherichia coli B834 pRARE2, an N-terminal fusion to a His-8-maltose binding protein; Mus musculus [McCoy 2006]
- cloned into pGEX-6p-1 expression vector, expressed in Escherichia coli Bl21(DE3), glutathione S-transferase-fused CDO is purified and GTS tag is removed by cleavage with PreScission Protease; Homo sapiens [Ye 2007]
- cloning of the gene and comparison of the gene to the known rat and human genes, sequencing, profiling of the enzyme mRNA and protein levels in mouse tissues; Mus musculus [Hirschberger 2001]
- expressed as a His-tag fusion protein in Escherichia coli BL21(DE3)pLysS; Rattus norvegicus [Chai 2005]
- expressed as His-tag fusion protein in Escherichia coli; Rattus norvegicus [Stipanuk 2004b]
- expressed in BL21(D3)pLysS cells containing the pET-14b/CDO-ORF plasmid; Rattus norvegicus [Chai 2006]
- expressed in BL21(DE3) cells; Rattus norvegicus [Simmons 2006a]
- expressed in Escherichia coli; Variovorax paradoxus [Bruland 2009]
- expressed in Escherichia coli BL21(DE3) cells; Trichophyton mentagrophytes [Kasperova 2011]
- expressed in Escherichia coli BL21(DE3)pLysS cells; Mus musculus [Gardner 2010]
- expressed in Escherichia coli strain BL21(DE3); Rattus norvegicus [Simmons 2006b]
- expressed in Hep-G2 cells; Rattus norvegicus [Stipanuk 2004a]
- expression in Escherichia coli; Cupriavidus necator, Pseudomonas aeruginosa [Wenning 2015, Tchesnokov 2015]
- expression in Escherichia coli and HepG2/C3A cell; Rattus norvegicus [Dominy 2008]
- expression in Escherichia coli strain BL21(DE3); Rattus norvegicus [Kleffmann 2009]
- expression in HepG2/C3A cell; Rattus norvegicus [Dominy 2007]
- gene cdo, expression as N-terminal maltose-binding protein fusion protein in Escherichia coli strain BL21(DE3); Mus musculus [Crawford 2011]
- gene cdo, expression as N-terminal maltose-binding protein fusion protein in Escherichia coli strain BL21(DE3)RIPL; Mus musculus [Blaesi 2013]
- gene cdo, expression of Thx-His6 ´-tagged enzyme in Escherichia coli strain BL21(DE3); Rattus norvegicus [Siakkou 2011]
- gene cdoA, recombinant enzyme expression in Escherichia coli strain BL21(DE3), subcloning in Escherichia cli strain DH5alpha; Bacillus subtilis [Driggers 2015]
- gene H16_A1614, located on chromosome 1, DNA and amino acid sequence determination and analysis, phylogenetic analysis, recombinant expression of His-tagged enzyme CdoB in Escherichia coli; Cupriavidus necator [Wenning 2015]
- gene H16_B1863, located on chromosome 2, DNA and amino acid sequence determination and analysis, phylogenetic analysis, recombinant expression of His-tagged enzyme CdoA in Escherichia coli. Escherichia coli cells expressing CdoA can convert 3-mercaptopropionate to 3-sulfinopropionate; Cupriavidus necator [Wenning 2015]
- heterologously expressed in human HepG2/C3A cells; Rattus norvegicus [Stipanuk 2009]
- primary structure of the cDNA for liver enzyme, sequence determination; Rattus norvegicus [Hosokawa 1990]
- recombinant expression of Strep-tagged enzyme; Rattus norvegicus [Tchesnokov 2016]
- recombinant expression of the thioredoxin-His6-tagged enzyme; Rattus norvegicus [Souness 2013]
- recombinant expression of wild-type and mutant enzymes in Escherichia coli strain BL21(DE3); Homo sapiens [Arjune 2015]
- recombinant expression of wild-type and mutant Strep-tagged enzyme; Rattus norvegicus [Davies 2014]
- subcloned into an expression vector, pESC-TRP, for Saccharomyces cerevisiae; Cyprinus carpio [Honjoh 2009]
- the open reading frame of putative cysteine dioxygenase NP_390992(yubC, Bacillus subtilis) is cloned and overexpressed in Escherichia coli.; Bacillus subtilis [Dominy 2006]
- the open reading frame of putative cysteine dioxygenase NP_627257 (SCO30335, Streptomyces coelicolor A3(2))is cloned and overexpressed in Escherichia coli; Streptomyces coelicolor [Dominy 2006]
- the open reading frame of putative cysteine dioxygenase NP_629897 (SCO5772, Streptomyces coelicolor A3(2)) is cloned and overexpressed in Escherichia coli; Streptomyces coelicolor [Dominy 2006]
- the open reading frame of putative cysteine dioxygenase NP_832375(BC2617, Bacillus cereus ATCC 14579) is cloned and overexpressed in Escherichia coli; Bacillus cereus [Dominy 2006]

Purification:
- 1 ml HisTrap HP column, metal ion (nickel) affinity chromatography, gel filtration, MonoQ 4.6/100 PE ion exchange column. The thioredoxin/6x His cysteine dioxygenase fusion protein separates into two apparent isoforms that elute as two distinct peaks, one that elutes at 50 mM imidazole and one that elutes at 100 mM imidazole during metal ion affinity chromatograohy. The protein in the second peak has a specific activity, that is 50-60% less than that of the protein in the first peak. In contrast to peak 1 peak 2 elutes as two pronounced peaks (A and B) from the MonoQ column. The cysteine dioxygenase in peak A has no detectabel activity. In the the standard cysteine dioxygenase purification procedure, only the form from peak 1 is retained and further purified.; Rattus norvegicus [Simmons 2006b]
- all buffers are supplemented with 5 mM dithiothreitol to prevent oxidation of the selenomethionine; Rattus norvegicus [Simmons 2006a]
- amylose column chromatography and Superdex 200 gel filtration; Mus musculus [Gardner 2010]
- HisTrap HP column, immobilized metal affinity chromatography; Streptomyces coelicolor [Dominy 2006]
- HisTrap HP column, immobilized metal affinity chromatography, during purification of SCO30335 two peaks of highly purified recombinant protein are found to elute: one at 10% (peak1) and the second at 20% (peak 2), kinetic data show that peak 1 has lower Km and higher Vmax values for cysteine than peak 2; Streptomyces coelicolor [Dominy 2006]
- HisTrap HP column, immobilized metal affinity chromatography, during purification two peaks of highly purified recombinant protein are found to elute: one at 10% (peak1) and the second at 20% (peak 2), kinetic data show that peak 1 has lower Km and higher Vmax values for cysteine than peak 2; Bacillus cereus [Dominy 2006]
- HisTrap HP column, immobilized metal affinity chromatography, during purification two peaks of highly purified recombinant protein are found to elute: one at 10% (peak1) and the second at 20%(peak 2), kinetic datat show that peak 1 has lower Km and higher Vmax values for cysteine thant peak 2.; Bacillus subtilis [Dominy 2006]
- immobilized metal chelate affinity chromatography; Variovorax paradoxus [Bruland 2009]
- immobilized nickel affinity chromatography; Rattus norvegicus [Chai 2006]
- Ni-NTA agarose column chromatography; Trichophyton mentagrophytes [Kasperova 2011]
- recombinant enzyme; Rattus norvegicus [Kleffmann 2009]
- recombinant enzyme from Escherichia coli strain BL21(DE3); Bacillus subtilis [Driggers 2015]
- recombinant His-tagged enzyme CdoA from Escherichia coli by nickel affinity chromatography to homogeneity; Cupriavidus necator [Wenning 2015]
- recombinant His-tagged enzyme CdoB from Escherichia coli by nickel affinity chromatography to homogeneity; Cupriavidus necator [Wenning 2015]
- recombinant N-terminal maltose-binding protein fusion enzyme from Escherichia coli strain BL21(DE3) by anion exchange and amylose affinity chromatography; Mus musculus [Crawford 2011]
- recombinant N-terminal maltose-binding protein fusion enzyme from Escherichia coli strain BL21(DE3)RIPL by anion exchange and amylose affinity chromatography; Mus musculus [Blaesi 2013]
- recombinant protein using His-tag; Rattus norvegicus [Stipanuk 2004b, Chai 2005]
- recombinant Strep-tagged enzyme; Rattus norvegicus [Tchesnokov 2016]
- recombinant Strep-tagged wild-type and mutant enzyme by affinity chromatography to over 95% purity; Rattus norvegicus [Davies 2014]
- recombinant thioredoxin-His6-tagged enzyme by affinity chromatography; Rattus norvegicus [Souness 2013]
- recombinnat enzyme from Escherichia coli strain BL21(DE3) with cleavage of the Thx-His6 tag; Rattus norvegicus [Siakkou 2011]
- standard glutathione S-transferase fusion protein purification protocol, gel-filtration chromatography after removing the glutathione S-transferase tag; Homo sapiens [Ye 2007]
- the fusion protein is purified by immobilized metal (Ni2+) affinity chromatography. The liberated enzyme is separated from the His-8-maltose binding protein by immobilized metal affinity chromatography, further purified by gel filtration chromatography, and concentrated. EDTA is obmitted from the buffers used to purifiy enzyme for catalytic studies, and the gel filtration is not used.; Mus musculus [McCoy 2006]
- using acetone fractionation, column chromatography on DEAE-cellulose, Sephadex G-100, hydroxylapatite, DEAE-Sephadex A-25 and Sephadex G-75; Rattus norvegicus [Yamaguchi 1987]
- using acetone precipitation, first chromatography on DEAE-cellulose column, second chromatography on DEAE-cellulose column, chromatography on Sephadex G-100 column, hydroxyapatite column, DEAE-Sephadex A-25 column and Sephadex G-75 column; Rattus norvegicus [Yamaguchi 1978]
- using acid treatment, ammonium sulfate fractionation and column chromatography with DEAE-cellulose. The purified enzyme is composed of two distinct proteins, it appears that one of them is a catalytic protein named protein-B having tightly bound iron as a prosthetic group, while the other is either a modifier or activating protein named protein-A. Protein-B is found to exist in both an active and an inactive form; Rattus norvegicus [Sakakibara 1973]
- using filtration, centrifugation, column chromatography on DEAE-cellulose, Sephadex G-50 and cysteine-Sepharose; Histoplasma capsulatum [Kumar 1983]
- using heat treatment, ammonium sulfate fractionation and column chromatography on DEAE-cellulose, Sephadex G-200 and Sephadex G-100; Rattus norvegicus [Sakakibara 1976]

Application:
- medicine (CDO1 is preferentially silenced by promoter methylation in human non-small cell lung cancers harboring mutations in KEAP1, the negative regulator of transcription factor NRF2. CDO1 silencing promotes proliferation of non-small cell lung cancer cells by limiting the futile metabolism of cysteine to the wasteful and toxic byproducts CSA and sulfite, and depletion of cellular NADPH); Homo sapiens [Kang 2019]
- medicine (lack of methionine sulfoxide reductase MsrA in liver of MsrA -/- mice leads to a significant drop in the cellular level of thiol groups and lowers the level of cysteine dioxygenase expression. Following selenium deficient diet applied to decrease the expression levels of selenoproteins like MsrB, the latter effect is maintained while the basal levels of thiol decreased in both wild-type strains and strains deficient for methionine dioxygenase); Mus musculus [Oien 2007]
- synthesis (the mechanism of cysteine dioxygenase-catalyzed C-F bond cleavage of 3,5-difluoro-1-tyrosine contains four elementary steps: H-abstraction, C-S bond formation, F-transfer, and C-F bond cleavage. C-F bond cleavage is the rate-determining step with an energy barrier of 18.8 kcal/mol); Homo sapiens [Song 2020]

Names used:
- 3-mercaptopropionate dioxygenase (cysteine dioxygenase homologue); Variovorax paradoxus [Bruland 2009]
- 3MDO; Pseudomonas aeruginosa [Tchesnokov 2015]
- ADO; Homo sapiens [Puerta 2019]
- Arg-type CDO; Bacillus subtilis [Driggers 2015]
- BsCDO; Bacillus subtilis [Driggers 2015]
- CDO; no activity in Nostoc sp., Streptomyces coelicolor, Bacillus subtilis, Bacillus cereus, Rattus norvegicus, Homo sapiens, Mus musculus, Trichophyton mentagrophytes, Mammalia, Bacillus sp. (in: Bacteria), Candida albicans, Streptomyces sp., Trichophyton rubrum, Histoplasma capsulatum, synthetic construct [Dominy 2006, Chai 2006, Simmons 2006a, Ye 2007, McCoy 2006, Simmons 2006b, Ueki 2009, Stipanuk 2009, de Visser 2009, Kleffmann 2009, Siakkou 2010, Gardner 2010, Kasperova 2011, Crawford 2011, Blaesi 2013, Souness 2013, Siakkou 2011, Che 2013, Driggers 2013, Kasperova 2013, Arjune 2015, Davies 2014, Pietra 2017, Driggers 2016, Driggers 2015]
- CDO; further papers [Fischer 2019]
- CDO1; Cyprinus carpio, Rattus norvegicus, Mus musculus, Histoplasma capsulatum, Homo sapiens [Honjoh 2009, Driggers 2016, Forbes 2020, Asano 2018, Attia 2018, Adams 2020, Steventon 2018]
- CDO2; Cyprinus carpio [Honjoh 2009]
- CdoA; Cupriavidus necator [Wenning 2015]
- CdoB; Cupriavidus necator [Wenning 2015]
- cysteine dioxygenase; Rattus norvegicus, Cyprinus carpio, Homo sapiens [Ueki 2009, Stipanuk 2009, Honjoh 2009, de Visser 2009, Kleffmann 2009]
- cysteine dioxygenase type 1; Rattus norvegicus [Forbes 2020]
- Fe(II) cysteine dioxygenase; Mus musculus [Blaesi 2013]
- H16_A1614; Cupriavidus necator [Wenning 2015]
- H16_B1863; Cupriavidus necator [Wenning 2015]
- NP_251292; Pseudomonas aeruginosa [Fellner 2016]
- PA2602; Pseudomonas aeruginosa [Tchesnokov 2015]
- PCO1; Arabidopsis thaliana [White 2017]
- PCO4; Arabidopsis thaliana [White 2017]

References:
[Hosokawa 1990] Hosokawa, Y.; Matsumoto, A.; Oka, J.; Itakura, H.; Yamaguchi, K. Isolation and characterization of a cDNA for rat liver cysteine dioxygenase (1990), Biochem. Biophys. Res. Commun., 168, 473-478.
[Yamaguchi 1987] Yamaguchi, K.; Hosokawa, Y. Cysteine dioxygenase (1987), Methods Enzymol., 143, 395-403.
[Kumar 1983] Kumar, V.; Maresca, B.; Sacco, M.; Goewert, R.; Kobayashi, G.S.; Medoff, G. Purification and characterization of a cysteine dioxygenase from the yeast phase of Histoplasma capsulatum (1983), Biochemistry, 22, 762-768.
[Sakakibara 1976] Sakakibara, S.; Yamaguchi, K.; Hosokawa, Y.; Kohashi, N.; Ueda, I.; Sakamoto, Y. Purification and some properties of rat liver cysteine oxidase (cysteine dioxygenase) (1976), Biochim. Biophys. Acta, 422, 273-279.
[Sakakibara 1973] Sakakibara, S.; Yamaguchi, K.; Ueda, I. Two components of cysteine oxidase in rat liver (1973), Biochem. Biophys. Res. Commun., 52, 1093-1099.
[Yamaguchi 1978] Yamaguchi, K.; Hosokawa, Y.; Kohashi, N.; Kori, Y.; Sakakibara, S.; Ueda, I. Rat liver cysteine dioxygenase (cysteine oxidase). Further purification, characterization, and analysis of the activation and inactivation (1978), J. Biochem., 83, 479-491.
[McCann 1994] McCann, K.P.; Akbari, M.T.; Williams, A.C.; Ramsden, D.B. Human cysteine dioxygenase type I: primary structure derived from base sequencing of cDNA (1994), Biochim. Biophys. Acta, 1209, 107-110.
[Bagley 1995b] Bagley, P.J.; Hirschberger, L.L.; Stipanuk, M.H. Evaluation and modification of an assay procedure for cysteine dioxygenase activity: high-performance liquid chromatography method for measurement of cysteine sulfinate and demonstration of physiological relevance of cysteine dioxygenase activity in cysteine catabolism (1995), Anal. Biochem., 227, 40-48.
[Hirschberger 2001] Hirschberger, L.L.; Daval, S.; Stover, P.J.; Stipanuk, M.H. Murine cysteine dioxygenase gene: structural organization, tissue-specific expression and promoter identification (2001), Gene, 277, 153-161.
[Stipanuk 2004a] Stipanuk, M.H.; Hirschberger, L.L.; Londono, M.P.; Cresenzi, C.L.; Yu, A.F. The ubiquitin-proteasome system is responsible for cysteine-responsive regulation of cysteine dioxygenase concentration in liver (2004), Am. J. Physiol., 286, E439-448.
[Stipanuk 2004b] Stipanuk, M.H.; Londono, M.; Hirschberger, L.L.; Hickey, C.; Thiel, D.J.; Wang, L. Evidence for expression of a single distinct form of mammalian cysteine dioxygenase (2004), Amino Acids, 26, 99-106.
[Chai 2005] Chai, S.C.; Jerkins, A.A.; Banik, J.J.; Shalev, I.; Pinkham, J.L.; Uden, P.C.; Maroney, M.J. Heterologous expression, purification, and characterization of recombinant rat cysteine dioxygenase (2005), J. Biol. Chem., 280, 9865-9869.
[Dominy 2006] Dominy, J.E.; Simmons, C.R.; Karplus, P.A.; Gehring, A.M.; Stipanuk, M.H. Identification and characterization of bacterial cysteine dioxygenases: a new route of cysteine degradation for eubacteria (2006), J. Bacteriol., 188, 5561-5569.
[Chai 2006] Chai, S.C.; Bruyere, J.R.; Maroney, M.J. Probes of the catalytic site of cysteine dioxygenase (2006), J. Biol. Chem., 281, 15774-15779.
[Simmons 2006a] Simmons, C.R.; Liu, Q.; Huang, Q.; Hao, Q.; Begley, T.P.; Karplus, P.A.; Stipanuk, M.H. Crystal structure of mammalian cysteine dioxygenase. A novel mononuclear iron center for cysteine thiol oxidation (2006), J. Biol. Chem., 281, 18723-18733.
[Ye 2007] Ye, S.; Wu, X.; Wei, L.; Tang, D.; Sun, P.; Bartlam, M.; Rao, Z. An insight into the mechanism of human cysteine dioxygenase. Key roles of the thioether-bonded tyrosine-cysteine cofactor (2007), J. Biol. Chem., 282, 3391-3402.
[McCoy 2006] McCoy, J.G.; Bailey, L.J.; Bitto, E.; Bingman, C.A.; Aceti, D.J.; Fox, B.G.; Phillips, G.N. Structure and mechanism of mouse cysteine dioxygenase (2006), Proc. Natl. Acad. Sci. USA, 103, 3084-3089.
[Simmons 2006b] Simmons, C.R.; Hirschberger, L.L.; Machi, M.S.; Stipanuk, M.H. Expression, purification, and kinetic characterization of recombinant rat cysteine dioxygenase, a non-heme metalloenzyme necessary for regulation of cellular cysteine levels (2006), Protein Expr. Purif., 47, 74-81.
[Dominy 2007] Dominy, J.E.; Hwang, J.; Stipanuk, M.H. Overexpression of cysteine dioxygenase reduces intracellular cysteine and glutathione pools in HepG2/C3A cells (2007), Am. J. Physiol. Endocrinol. Metab., 293, E62-E69.
[Oien 2007] Oien, D.B.; Moskovitz, J. Ablation of the mammalian methionine sulfoxide reductase A affects the expression level of cysteine dioxygenase (2007), Biochem. Biophys. Res. Commun., 352, 556-559.
[Pierce 2007] Pierce, B.S.; Gardner, J.D.; Bailey, L.J.; Brunold, T.C.; Fox, B.G. Characterization of the nitrosyl adduct of substrate-bound mouse cysteine dioxygenase by electron paramagnetic resonance: electronic structure of the active site and mechanistic implications (2007), Biochemistry, 46, 8569-8578.
[Dominy 2008] Dominy, J.E.; Hwang, J.; Guo, S.; Hirschberger, L.L.; Zhang, S.; Stipanuk, M.H. Synthesis of amino acid cofactor in cysteine dioxygenase is regulated by substrate and represents a novel post-translational regulation of activity (2008), J. Biol. Chem., 283, 12188-12201.
[Ueki 2009] Ueki, I.; Stipanuk, M.H. 3T3-L1 adipocytes and rat adipose tissue have a high capacity for taurine synthesis by the cysteine dioxygenase/cysteinesulfinate decarboxylase and cysteamine dioxygenase pathways (2009), J. Nutr., 139, 207-214.
[Stipanuk 2009] Stipanuk, M.H.; Ueki, I.; Dominy, J.E.; Simmons, C.R.; Hirschberger, L.L. Cysteine dioxygenase: a robust system for regulation of cellular cysteine levels (2009), Amino Acids, 37, 55-63.
[Honjoh 2009] Honjoh, K.I.; Matsuura, K.; Machida, T.; Nishi, K.; Nakao, M.; Yano, T.; Miyamoto, T.; Iio, M. Enhancement of menadione stress tolerance in yeast by accumulation of hypotaurine and taurine: co-expression of cDNA clones, from Cyprinus carpio, for cysteine dioxygenase and cysteine sulfinate decarboxylase in Saccharomyces cerevisiae (2009), Amino Acids, 38, 1173-1183.
[de Visser 2009] de Visser, S. Elucidating enzyme mechanism and intrinsic chemical properties of short-lived intermediates in the catalytic cycles of cysteine dioxygenase and taurine/alpha-ketoglutarate dioxygenase (2009), Coord. Chem. Rev., 253, 754-768.
[Bruland 2009] Bruland, N.; Wuebbeler, J.H.; Steinbuechel, A. 3-mercaptopropionate dioxygenase, a cysteine dioxygenase homologue, catalyzes the initial step of 3-mercaptopropionate catabolism in the 3,3-thiodipropionic acid-degrading bacterium variovorax paradoxus (2009), J. Biol. Chem., 284, 660-672.
[Kleffmann 2009] Kleffmann, T.; Jongkees, S.A.; Fairweather, G.; Wilbanks, S.M.; Jameson, G.N. Mass-spectrometric characterization of two posttranslational modifications of cysteine dioxygenase (2009), J. Biol. Inorg. Chem., 14, 913-921.
[Siakkou 2010] Siakkou, E.; Wilbanks, S.M.; Jameson, G.N. Simplified cysteine dioxygenase activity assay allows simultaneous quantitation of both substrate and product (2010), Anal. Biochem., 405, 127-131.
[Gardner 2010] Gardner, J.D.; Pierce, B.S.; Fox, B.G.; Brunold, T.C. Spectroscopic and computational characterization of substrate-bound mouse cysteine dioxygenase: nature of the ferrous and ferric cysteine adducts and mechanistic implications (2010), Biochemistry, 49, 6033-6041.
[Kasperova 2011] Kasperova, A.; Kunert, J.; Horynova, M.; Weigl, E.; Sebela, M.; Lenobel, R.; Raska, M. Isolation of recombinant cysteine dioxygenase protein from Trichophyton mentagrophytes (2011), Mycoses, 54, e456-462.
[Crawford 2011] Crawford, J.A.; Li, W.; Pierce, B.S. Single turnover of substrate-bound ferric cysteine dioxygenase with superoxide anion: enzymatic reactivation, product formation, and a transient intermediate (2011), Biochemistry, 50, 10241-10253.
[Blaesi 2013] Blaesi, E.J.; Gardner, J.D.; Fox, B.G.; Brunold, T.C. Spectroscopic and computational characterization of the NO adduct of substrate-bound Fe(II) cysteine dioxygenase: insights into the mechanism of O2 activation (2013), Biochemistry, 52, 6040-6051.
[Souness 2013] Souness, R.J.; Kleffmann, T.; Tchesnokov, E.P.; Wilbanks, S.M.; Jameson, G.B.; Jameson, G.N. Mechanistic implications of persulfenate and persulfide binding in the active site of cysteine dioxygenase (2013), Biochemistry, 52, 7606-7617.
[Siakkou 2011] Siakkou, E.; Rutledge, M.T.; Wilbanks, S.M.; Jameson, G.N.L. Correlating crosslink formation with enzymatic activity in cysteine dioxygenase (2011), Biochim. Biophys. Acta, 1814, 2003-2009.
[Che 2013] Che, X.; Gao, J.; Liu, Y.; Liu, C. Metal vs. chalcogen competition in the catalytic mechanism of cysteine dioxygenase (2013), J. Inorg. Biochem., 122, 1-7.
[Driggers 2013] Driggers, C.M.; Cooley, R.B.; Sankaran, B.; Hirschberger, L.L.; Stipanuk, M.H.; Karplus, P.A. Cysteine dioxygenase structures from pH 4 to 9: consistent Cys-persulfenate formation at intermediate pH and a Cys-bound enzyme at higher pH (2013), J. Mol. Biol., 425, 3121-3136.
[Kasperova 2013] Kasperova, A.; Kunert, J.; Raska, M. The possible role of dermatophyte cysteine dioxygenase in keratin degradation (2013), Med. Mycol., 51, 449-454.
[Arjune 2015] Arjune, S.; Schwarz, G.; Belaidi, A.A. Involvement of the Cys-Tyr cofactor on iron binding in the active site of human cysteine dioxygenase (2015), Amino Acids, 47, 55-63 .
[Wenning 2015] Wenning, L.; Stoeveken, N.; Wuebbeler, J.H.; Steinbuechel, A. Substrate and cofactor range differences of two cysteine dioxygenases from Ralstonia eutropha H16 (2015), Appl. Environ. Microbiol., 82, 910-921 .
[Davies 2014] Davies, C.G.; Fellner, M.; Tchesnokov, E.P.; Wilbanks, S.M.; Jameson, G.N. The Cys-Tyr cross-link of cysteine dioxygenase changes the optimal pH of the reaction without a structural change (2014), Biochemistry, 53, 7961-7968 .
[Pietra 2017] Pietra, F. On the dynamical behavior of the cysteine dioxygenase-L-cysteine complex in the presence of free dioxygen and L-cysteine (2017), Chem. Biodivers., 14, e1700290 .
[Tchesnokov 2016] Tchesnokov, E.P.; Faponle, A.S.; Davies, C.G.; Quesne, M.G.; Turner, R.; Fellner, M.; Souness, R.J.; Wilbanks, S.M.; de Visser, S.P.; Jameson, G.N. An iron-oxygen intermediate formed during the catalytic cycle of cysteine dioxygenase (2016), Chem. Commun. (Camb.), 52, 8814-8817 .
[Driggers 2016] Driggers, C.M.; Kean, K.M.; Hirschberger, L.L.; Cooley, R.B.; Stipanuk, M.H.; Karplus, P.A. Structure-based insights into the role of the Cys-Tyr crosslink and inhibitor recognition by mammalian cysteine dioxygenase (2016), J. Mol. Biol., 428, 3999-4012 .
[Driggers 2015] Driggers, C.M.; Hartman, S.J.; Karplus, P.A. Structures of Arg- and Gln-type bacterial cysteine dioxygenase homologs (2015), Protein Sci., 24, 154-161 .
[Fellner 2016] Fellner, M.; Aloi, S.; Tchesnokov, E.P.; Wilbanks, S.M.; Jameson, G.N. Substrate and pH-dependent kinetic profile of 3-mercaptopropionate dioxygenase from Pseudomonas aeruginosa (2016), Biochemistry, 55, 1362-1371 .
[Tchesnokov 2015] Tchesnokov, E.P.; Fellner, M.; Siakkou, E.; Kleffmann, T.; Martin, L.W.; Aloi, S.; Lamont, I.L.; Wilbanks, S.M.; Jameson, G.N. The cysteine dioxygenase homologue from Pseudomonas aeruginosa is a 3-mercaptopropionate dioxygenase (2015), J. Biol. Chem., 290, 24424-24437 .
[White 2017] White, M.D.; Klecker, M.; Hopkinson, R.J.; Weits, D.A.; Mueller, C.; Naumann, C.; O'Neill, R.; Wickens, J.; Yang, J.; Brooks-Bartlett, J.C.; Garman, E.F.; Grossmann, T.N.; Dissmeyer, N.; Flashman, E. Plant cysteine oxidases are dioxygenases that directly enable arginyl transferase-catalysed arginylation of N-end rule targets (2017), Nat. Commun., 8, 14690 .
[Li 2019] Li, J.; Koto, T.; Davis, I.; Liu, A. Probing the Cys-Tyr cofactor biogenesis in cysteine dioxygenase by the genetic incorporation of fluorotyrosine (2019), Biochemistry, 58, 2218-2227 .
[Forbes 2020] Forbes, D.L.; Meneely, K.M.; Chilton, A.S.; Lamb, A.L.; Ellis, H.R. The 3-His metal coordination site promotes the coupling of oxygen activation to cysteine oxidation in cysteine dioxygenase (2020), Biochemistry, 59, 2022-2031 .
[Song 2020] Song, Z.; Yue, Y.; Feng, S.; Sun, H.; Li, Y.; Xu, F.; Zhang, Q.; Wang, W. Cysteine dioxygenase catalyzed C-F bond cleavage An in silico approach (2020), Chem. Phys. Lett., 750, 137449 .
[Kang 2019] Kang, Y.P.; Torrente, L.; Falzone, A.; Elkins, C.M.; Liu, M.; Asara, J.M.; Dibble, C.C.; DeNicola, G. Correction Cysteine dioxygenase 1 is a metabolic liability for non-small cell lung cancer (2019), eLife, 8, e45572 .
[Asano 2018] Asano, A.; Roman, H.B.; Hirschberger, L.L.; Ushiyama, A.; Nelson, J.L.; Hinchman, M.M.; Stipanuk, M.H.; Travis, A.J. Cysteine dioxygenase is essential for mouse sperm osmoadaptation and male fertility (2018), FEBS J., 285, 1827-1839 .
[Fischer 2019] Fischer, A.A.; Miller, J.R.; Jodts, R.J.; Ekanayake, D.M.; Lindeman, S.V.; Brunold, T.C.; Fiedler, A.T. Spectroscopic and computational comparisons of thiolate-ligated ferric nonheme complexes to cysteine dioxygenase second-sphere effects on substrate (analogue) positioning (2019), Inorg. Chem., 58, 16487-16499 .
[Attia 2018] Attia, A.; Silaghi-Dumitrescu, R. Nickel-substituted iron-dependent cysteine dioxygenase Implications for the dioxygenation activity of nickel model compounds (2018), Int. J. Quantum Chem., 118, e25564 .
[Adams 2020] Adams, M.A.; Shearer, G. Cysteine dioxygenase enzyme activity and gene expression in the dimorphic pathogenic fungus Histoplasma capsulatum is in both the mold and yeast morphotypes and exhibits substantial strain variation (2020), J. Fungi (Basel), 6, 24 .
[Steventon 2018] Steventon, G.B.; Khan, S.; Mitchell, S.C. Comparison of the sulfur-oxygenation of cysteine and S-carboxymethyl-l-cysteine in human hepatic cytosol and the role of cysteine dioxygenase (2018), J. Pharm. Pharmacol., 70, 1069-1077 .
[Li 2018] Li, J.; Griffith, W.P.; Davis, I.; Shin, I.; Wang, J.; Li, F.; Wang, Y.; Wherritt, D.J.; Liu, A. Cleavage of a carbon-fluorine bond by an engineered cysteine dioxygenase (2018), Nat. Chem. Biol., 14, 853-860 .
[Puerta 2019] Puerta, M.; Perata, P.; Hopkinson, R.; Flashman, E.; Licausi, F.; Ratcliffe, P. Conserved N-terminal cysteine dioxygenases transduce responses to hypoxia in animals and plants (2019), Science, 364, 65-69 .